RHEA:77807: N-(1-deoxy-beta-D-fructopyranos-1-yl)-L-valine + O2 + H2O = 2-dehydro-D-glucose + L-valine + H2O2

Left side:
- N-(1-deoxy-beta-D-fructopyranos-1-yl)-L-valine [N-(1-deoxy-β-D-fructopyranos-1-yl)-L-valine betaine]: CHEBI:228146; formula C11H21NO7, charge 0; SMILES CC(C)[C@H]([NH2+]C[C@@]1(O)OC[C@@H](O)[C@@H](O)[C@@H]1O)C(=O)[O-]
- O2 [dioxygen]: CHEBI:15379; formula O2, charge 0; SMILES O=O
- H2O [water]: CHEBI:15377; formula H2O, charge 0; SMILES O
Right side:
- 2-dehydro-D-glucose [2-dehydro-D-glucopyranose]: CHEBI:16609; formula C6H10O6, charge 0; SMILES O=C1C(O)O[C@H](CO)[C@@H](O)[C@@H]1O
- L-valine [L-valine zwitterion]: CHEBI:57762; formula C5H11NO2, charge 0; SMILES CC(C)[C@H]([NH3+])C(=O)[O-]
- H2O2 [hydrogen peroxide]: CHEBI:16240; formula H2O2, charge 0; SMILES OO
Reaction SMILES (left to right): CC(C)[C@H]([NH2+]C[C@@]1(O)OC[C@@H](O)[C@@H](O)[C@@H]1O)C(=O)[O-].O=O.[H]O[H]>>O=C1C(O)O[C@H](CO)[C@@H](O)[C@@H]1O.CC(C)[C@H]([NH3+])C(=O)[O-].[H]OO[H]
Status: approved, chemically balanced.
Cross-references: MetaCyc RXN-22787
Comment: Multi-step reaction: RHEA:77811 + RHEA:77815 Published in: Horiuchi, T., Kurokawa, T. and Saito, N. Purification and properties of fructosyl-amino acid oxidase from Corynebacterium sp. 2-4-1. Agr Biol Chem Tokyo 53 (1989) 103–110. DOI: 10.1080/00021369.1989.10869245
Specific form of: an N-(1-deoxy-beta-D-fructopyranos-1-yl)amine + O2 + H2O = an aliphatic amine + 2-dehydro-D-glucose + H2O2 (RHEA:77787)

Literature: PMID:14568004, PMID:12506967
